C. elegans otpl-7
Organism: Caenorhabditis elegans
Type: Gene Ontology causal activity model
Gene products: otpl-7

Activities:
1. proton channel activity, enabled by otpl-7 [PMID 29371428]
   occurs in: plasma membrane [PMID 29371428]
   part of: proton transmembrane transport [PMID 29371428]